Pathway figure: Missing Link between Itch and Inflammation in Atopic Dermatitis
Paper: The Missing Link between Itch and Inflammation in Atopic Dermatitis. Sarina B. Elmariah, et al. Cell. 2013 Oct 10;155(2):267-269. PMC4066991, Figure 1
Text mining of the figure suggests these Homo sapiens genes: STIM1, TSLP, TRPA1, ITCH

Caption: (A) Endogenous and exogenous proteases activate PAR2 signaling in keratinocytes. PAR2 activation triggers Ca2+ release from and depletion within the ER, which subsequently stimulates STIM1-mediated opening of ORAI1 channels on the plasma membrane. Ca2+ influx into keratinocytes triggers calcineurin-dependent dephosphorylation and nuclear translocation of NFAT. NFAT activation induces transcription of TSLP. Secreted TSLP acts directly on immune cells and nerves. (B) Keratinocyte-derived TSLP binds to the heterodimeric TSLP receptor on peripheral afferent C-fibers, activating the PLC signaling pathway and resulting in the opening of TRPA1 ion channels. TRPA1 activation stimulates membrane depolarization and initiates neural signaling cascades that result in the sensation of itch.
